KAT2A (Homo sapiens): relations recorded in HumanCyc
The pairs below are inferred automatically from reactions and complexes. Any citations are for those, not for the pair itself.

KAT2A catalyses a step that follows the step catalysed by ABHD14B [PMID 29211711, 31478652]; MMUT [PMID 1346616, 29211711]; PARK7 [PMID 25416785, 29211711].
KAT2A catalyses a step that precedes the step catalysed by AACS [PMID 29211711]; ABHD14B [PMID 29211711, 31478652]; ACAA1 [PMID 6766863, 11330072, 29211711]; ACAA2 [PMID 18371312, 29211711]; ACAT1 [PMID 5725512, 17371050, 29211711]; ACAT2 [PMID 15733928, 29211711]; ACLY [PMID 22718913, 29211711]; ACSBG1 [PMID 29211711]; ACSBG2 [PMID 29211711]; ACSF3 [PMID 21846720, 29211711]; ACSL1 [PMID 10548543, 29211711]; ACSL3 [PMID 29211711]; ACSL6 [PMID 15655248, 29211711]; ACSM1 [PMID 10434065, 11470804, 29211711]; ACSM3 [PMID 29211711]; ACSM4 [PMID 29211711]; ACSM5 [PMID 29211711]; ACSM6 [PMID 29211711]; ACSS1 [PMID 29211711]; ACSS2 [PMID 10843999, 29211711]; ACSS3 [PMID 29211711]; ALDH1B1 [PMID 29211711]; ALDH3A1 [PMID 29211711]; ALDH3B1 [PMID 29211711]; ALDH3B2 [PMID 29211711].
KAT2A catalyses a step that precedes the step catalysed by ALDH6A1 [PMID 1527093, 10947204, 29211711]; BCKDHA [PMID 2365818, 3718468, 9621512, 29211711]; BCKDHB [PMID 2365818, 3718468, 9621512, 29211711]; CPT1A [PMID 9691089, 29211711]; CPT1B [PMID 9344464, 29211711]; CPT1C [PMID 29211711]; CPT2 [PMID 1528846, 29211711]; DBT [PMID 2365818, 3718468, 9621512, 29211711]; DHTKD1 [PMID 23141293, 29211711]; DLD [PMID 2365818, 3718468, 9621512, 29211711]; HADHB [PMID 7639525, 29211711]; SCP2 [PMID 10706581, 29211711]; SLC27A2 [PMID 10198260, 21683154, 29211711]; SLC27A4 [PMID 15653672, 29211711]; SLC27A5 [PMID 29211711].
KAT2A controls consumption of succinyl-CoA(5-) [PMID 29211711].
KAT2A controls production of coenzyme A(4-) [PMID 8782817, 8782818, 8805705, 10026213, 10373431, 10497217 and 23 more].